Dysfunction of miR‐802 in tumors
Dysfunction of miR‐802 in tumors. Tong Gao, et al. J Clin Lab Anal. 2021 Nov;35(11):e23989. PMC8605121, F2

miR‐802 regulates the biological processes of cells by affecting signaling pathways. miR‐802 regulates the signal molecules in the Wnt/β‐catenin signaling pathway, the PI3K/AKT signaling pathway, Hedgehog (Hh) signaling pathway

Possible Homo sapiens genes, matched automatically to the figure's text: MIR802, APC, CTNNB1, ZNF521, RAN, EGFR, FGFR1, MTOR, PTEN, SMO, SUFU, RAB23
Possible Mus musculus genes, matched automatically to the figure's text: Apc, Ctnnb1, Ran, Egfr, Fgfr1, Mtor, Pten, Smo, Sufu, Rab23, Gli1
